Curated chemical-gene interactions, Comparative Toxicogenomics Database
Organism: Oreochromis niloticus

Interactions in context:
- [bisphenol A co-treated with Ethinyl Estradiol co-treated with the compound] results in increased expression of HSD11B2 mRNA (PMID 21721901)
- [bisphenol A co-treated with Ethinyl Estradiol co-treated with the compound] results in increased expression of HSD17B1 mRNA (PMID 21721901)
- [bisphenol A co-treated with Ethinyl Estradiol co-treated with the compound] results in increased expression of HSD17B12 mRNA (PMID 21721901)

Compound: Genistein (MeSH D019833)
